EC 2.7.7.59: [protein-PII] uridylyltransferase

Reaction catalysed:
- [protein-PII]-L-tyrosine + UTP = [protein-PII]-uridylyl-L-tyrosine + diphosphate
Other names: PII uridylyl-transferase; uridylyl removing enzyme
Comments:
- The enzyme uridylylates and de-uridylylates the small trimeric protein PII.
Class: Transferases (EC 2.-.-.-) > Transferring phosphorus-containing groups (EC 2.7.-.-) > Nucleotidyltransferases (EC 2.7.7.-)
Rhea reactions: [protein-PII]-L-tyrosine + UTP = [protein-PII]-uridylyl-L-tyrosine + diphosphate (RHEA:13673)
Cofactors recorded on its proteins: Mg(2+) (188)

Swiss-Prot proteins (188 in 188 organisms):
- Acinetobacter baumannii (strain AB0057): glnD (B7I420)
- Acinetobacter baumannii (strain AB307-0294): glnD (B7H3W7)
- Acinetobacter baumannii (strain ACICU): glnD (B2HYT7)
- Acinetobacter baumannii (strain ATCC 17978 / DSM 105126 / CIP 53.77 / LMG 1025 / NCDC KC755 / 5377): glnD (A3M4Q8)
- Acinetobacter baumannii (strain AYE): glnD (B0VC63)
- Acinetobacter baumannii (strain SDF): glnD (B0VR80)
- Acinetobacter baylyi (strain ATCC 33305 / BD413 / ADP1): glnD (Q6FAM5)
- Agrobacterium fabrum (strain C58 / ATCC 33970) (Agrobacterium tumefaciens (strain C58)): glnD (Q8UIF1)
- Aliivibrio fischeri (strain ATCC 700601 / ES114) (Vibrio fischeri): glnD (Q9XC07)
- Aliivibrio fischeri (strain MJ11) (Vibrio fischeri): glnD (B5F9X8)
- Aromatoleum aromaticum (strain DSM 19018 / LMG 30748 / EbN1) (Azoarcus sp. (strain EbN1)): glnD (Q5NZH8)
- Azospirillum brasilense: glnD (Q8RQD1)
- Azotobacter vinelandii: glnD (P36223)
- Azotobacter vinelandii (strain DJ / ATCC BAA-1303): glnD (C1DSU8)
- Bordetella avium (strain 197N): glnD (Q2L165)
- Bordetella bronchiseptica (strain ATCC BAA-588 / NCTC 13252 / RB50) (Alcaligenes bronchisepticus): glnD (Q7WJ96)
- Bordetella parapertussis (strain 12822 / ATCC BAA-587 / NCTC 13253): glnD (Q7WA62)
- Bordetella pertussis (strain Tohama I / ATCC BAA-589 / NCTC 13251): glnD (Q7VYD2)
- Bradyrhizobium diazoefficiens (strain JCM 10833 / BCRC 13528 / IAM 13628 / NBRC 14792 / USDA 110): glnD (Q89VX9)
- Bradyrhizobium sp. (strain BTAi1 / ATCC BAA-1182): glnD (A5ETJ9)
- Bradyrhizobium sp. (strain ORS 278): glnD (A4YKP3)
- Brucella abortus (strain 2308): glnD (Q2YNZ1)
- Brucella abortus (strain S19): glnD (B2S8D8)
- Brucella abortus biovar 1 (strain 9-941): glnD (Q57FN0)
- Brucella anthropi (strain ATCC 49188 / DSM 6882 / CCUG 24695 / JCM 21032 / LMG 3331 / NBRC 15819 / NCTC 12168 / Alc 37) (Ochrobactrum anthropi): glnD (A6WV84)
- Brucella melitensis biotype 1 (strain ATCC 23456 / CCUG 17765 / NCTC 10094 / 16M): glnD (Q8YES3)
- Brucella melitensis biotype 2 (strain ATCC 23457): glnD (C0RGK0)
- Brucella ovis (strain ATCC 25840 / 63/290 / NCTC 10512): glnD (A5VN81)
- Brucella suis (strain ATCC 23445 / NCTC 10510): glnD (B0CIQ3)
- Brucella suis biovar 1 (strain 1330): glnD (Q8G312)
- Burkholderia ambifaria (strain MC40-6): glnD (B1YS76)
- Burkholderia lata (strain ATCC 17760 / DSM 23089 / LMG 22485 / NCIMB 9086 / R18194 / 383): glnD (Q39F41)
- Burkholderia mallei (strain ATCC 23344): glnD (Q62JC2)
- Burkholderia mallei (strain NCTC 10229): glnD (A2SB69)
- Burkholderia mallei (strain NCTC 10247): glnD (A3MKU6)
- Burkholderia mallei (strain SAVP1): glnD (A1V572)
- Burkholderia orbicola (strain AU 1054): glnD (Q1BHI4)
- Burkholderia orbicola (strain MC0-3): glnD (B1JUF2)
- Burkholderia pseudomallei (strain 1106a): glnD (A3NWN4)
- Burkholderia pseudomallei (strain 1710b): glnD (Q3JR26)
- Burkholderia pseudomallei (strain 668): glnD (A3NAV0)
- Burkholderia pseudomallei (strain K96243): glnD (Q63T10)
- Burkholderia thailandensis (strain ATCC 700388 / DSM 13276 / CCUG 48851 / CIP 106301 / E264): glnD (Q2SX00)
- Burkholderia vietnamiensis (strain G4 / LMG 22486) (Burkholderia cepacia (strain R1808)): glnD (A4JF78)
- Caulobacter vibrioides (strain ATCC 19089 / CIP 103742 / CB 15) (Caulobacter crescentus): glnD (Q9AC53)
- Caulobacter vibrioides (strain NA1000 / CB15N) (Caulobacter crescentus): glnD (B8GWX0)
- Cereibacter sphaeroides (strain ATCC 17023 / DSM 158 / JCM 6121 / CCUG 31486 / LMG 2827 / NBRC 12203 / NCIMB 8253 / ATH 2.4.1.) (Rhodobacter sphaeroides): glnD (Q3J5H6)
- Chromobacterium violaceum (strain ATCC 12472 / DSM 30191 / JCM 1249 / CCUG 213 / NBRC 12614 / NCIMB 9131 / NCTC 9757 / MK): glnD (Q7NTY6)
- Citrobacter koseri (strain ATCC BAA-895 / CDC 4225-83 / SGSC4696): glnD (A8ALC3)
- Colwellia psychrerythraea (strain 34H / ATCC BAA-681) (Vibrio psychroerythus): glnD (Q485H4)
- Corynebacterium glutamicum (strain ATCC 13032 / DSM 20300 / JCM 1318 / BCRC 11384 / CCUG 27702 / LMG 3730 / NBRC 12168 / NCIMB 10025 / NRRL B-2784 / 534): glnD (Q9X706)
- Cronobacter sakazakii (strain ATCC BAA-894) (Enterobacter sakazakii): glnD (A7MGS0)
- Cupriavidus metallidurans (strain ATCC 43123 / DSM 2839 / NBRC 102507 / CH34) (Ralstonia metallidurans): glnD (Q1LNG0)
- Cupriavidus pinatubonensis (strain JMP 134 / LMG 1197) (Cupriavidus necator (strain JMP 134)): glnD (Q470D5)
- Dechloromonas aromatica (strain RCB): glnD (Q47F95)
- Ectopseudomonas mendocina (strain ymp) (Pseudomonas mendocina): glnD (A4XWU3)
- Erythrobacter litoralis (strain HTCC2594): glnD (Q2N784)
- Escherichia coli (strain 55989 / EAEC): glnD (B7LGM7)
- Escherichia coli (strain ATCC 8739 / DSM 1576 / NBRC 3972 / NCIMB 8545 / WDCM 00012 / Crooks): glnD (B1IQH4)
- Escherichia coli (strain K12 / DH10B): glnD (B1XD36)
- Escherichia coli (strain K12 / MC4100 / BW2952): glnD (C4ZRQ9)
- Escherichia coli (strain K12): glnD (P27249)
- Escherichia coli (strain SE11): glnD (B6HZE1)
- Escherichia coli (strain SMS-3-5 / SECEC): glnD (B1LGW8)
- Escherichia coli (strain UTI89 / UPEC): glnD (Q1RG23)
- Escherichia coli O127:H6 (strain E2348/69 / EPEC): glnD (B7UIL2)
- Escherichia coli O139:H28 (strain E24377A / ETEC): glnD (A7ZHQ7)
- Escherichia coli O157:H7: glnD (Q8X8Y6)
- Escherichia coli O157:H7 (strain EC4115 / EHEC): glnD (B5Z0E5)
- Escherichia coli O17:K52:H18 (strain UMN026 / ExPEC): glnD (B7N834)
- Escherichia coli O1:K1 / APEC: glnD (A1A7L1)
- Escherichia coli O45:K1 (strain S88 / ExPEC): glnD (B7MBE8)
- Escherichia coli O6:H1 (strain CFT073 / ATCC 700928 / UPEC): glnD (Q8CY19)
- Escherichia coli O6:K15:H31 (strain 536 / UPEC): glnD (Q0TLG6)
- Escherichia coli O7:K1 (strain IAI39 / ExPEC): glnD (B7NIC8)
- Escherichia coli O8 (strain IAI1): glnD (B7M1A6)
- Escherichia coli O81 (strain ED1a): glnD (B7MP27)
- Escherichia coli O9:H4 (strain HS): glnD (A7ZWB3)
- Escherichia fergusonii (strain ATCC 35469 / DSM 13698 / CCUG 18766 / IAM 14443 / JCM 21226 / LMG 7866 / NBRC 102419 / NCTC 12128 / CDC 0568-73): glnD (B7LWA6)
- Gillisella ampelina (strain ATCC BAA-846 / DSM 112012 / S4) (Agrobacterium vitis): glnD (B9JZI2)
- Gluconobacter oxydans (strain 621H) (Gluconobacter suboxydans): glnD (Q5FPT6)
- Haemophilus influenzae (strain 86-028NP): glnD (Q4QJM6)
- Haemophilus influenzae (strain ATCC 51907 / DSM 11121 / KW20 / Rd): glnD (P43919)
- Haemophilus influenzae (strain PittEE): glnD (A5UBF9)
- Hydrogenovibrio crunogenus (strain DSM 25203 / XCL-2) (Thiomicrospira crunogena): glnD (Q31G41)
- Idiomarina loihiensis (strain ATCC BAA-735 / DSM 15497 / L2-TR): glnD (Q5QXT0)
- Klebsiella oxytoca: glnD (P41393)
- Legionella pneumophila (strain Corby): glnD (A5ICM0)
- Legionella pneumophila (strain Lens): glnD (Q5WVX6)
- Legionella pneumophila (strain Paris): glnD (Q5X4J1)
- Legionella pneumophila subsp. pneumophila (strain Philadelphia 1 / ATCC 33152 / DSM 7513): glnD (Q5ZUS2)
- Mannheimia succiniciproducens (strain KCTC 0769BP / MBEL55E): glnD (Q65SZ8)
- Mesorhizobium japonicum (strain LMG 29417 / CECT 9101 / MAFF 303099) (Mesorhizobium loti (strain MAFF 303099)): glnD (Q98C27)
- Methylococcus capsulatus (strain ATCC 33009 / NCIMB 11132 / Bath): glnD (Q60BB2)
- Mycobacterium tuberculosis (strain ATCC 25177 / H37Ra): glnD (A5U6S3)
- Mycobacterium tuberculosis (strain ATCC 25618 / H37Rv): glnD (P9WN29)
- Mycobacterium tuberculosis (strain CDC 1551 / Oshkosh): glnD (P9WN28)
- Neisseria gonorrhoeae (strain ATCC 700825 / FA 1090): glnD (Q5F8H5)
- Neisseria gonorrhoeae (strain NCCP11945): glnD (B4RLK3)
- Neisseria meningitidis serogroup A / serotype 4A (strain DSM 15465 / Z2491): glnD (Q9JUC9)
- Neisseria meningitidis serogroup B (strain ATCC BAA-335 / MC58): glnD (Q9JZB4)
- Neisseria meningitidis serogroup C (strain 053442): glnD (A9LZ86)
- Neisseria meningitidis serogroup C / serotype 2a (strain ATCC 700532 / DSM 15464 / FAM18): glnD (A1KU16)
- Nitrobacter hamburgensis (strain DSM 10229 / NCIMB 13809 / X14): glnD (Q1QRM1)
- Nitrobacter winogradskyi (strain ATCC 25391 / DSM 10237 / CIP 104748 / NCIMB 11846 / Nb-255): glnD (Q3SWE0)
- Nitrosococcus oceani (strain ATCC 19707 / BCRC 17464 / JCM 30415 / NCIMB 11848 / C-107): glnD (Q3JCX7)
- Nitrosospira multiformis (strain ATCC 25196 / NCIMB 11849 / C 71): glnD (Q2Y5Q1)
- Novosphingobium aromaticivorans (strain ATCC 700278 / DSM 12444 / CCUG 56034 / CIP 105152 / NBRC 16084 / F199): glnD (Q2GAJ4)
- Pasteurella multocida (strain Pm70): glnD (Q9CNH1)
- Pectobacterium atrosepticum (strain SCRI 1043 / ATCC BAA-672) (Erwinia carotovora subsp. atroseptica): glnD (Q6D8E5)
- Pectobacterium carotovorum subsp. carotovorum (strain PC1): glnD (C6DAI1)
- Phenylobacterium zucineum (strain HLK1): glnD (B4RC79)
- Photobacterium profundum (strain SS9): glnD (Q6LN22)
- Photorhabdus laumondii subsp. laumondii (strain DSM 15139 / CIP 105565 / TT01) (Photorhabdus luminescens subsp. laumondii): glnD (Q7N8P9)
- Pseudoalteromonas translucida (strain TAC 125): glnD (Q3IIZ7)
- Pseudomonas aeruginosa (strain ATCC 15692 / DSM 22644 / CIP 104116 / JCM 14847 / LMG 12228 / 1C / PRS 101 / PAO1): glnD (Q9Z9H0)
- Pseudomonas aeruginosa (strain LESB58): glnD (B7V7F5)
- Pseudomonas aeruginosa (strain UCBPP-PA14): glnD (Q02RD0)
- Pseudomonas entomophila (strain DSM 28517 / CCUG 61470 / CECT 7985 / L48): glnD (Q1I624)
- Pseudomonas fluorescens (strain ATCC BAA-477 / NRRL B-23932 / Pf-5): glnD (Q4KHH8)
- Pseudomonas fluorescens (strain Pf0-1): glnD (Q3KHB4)
- Pseudomonas fluorescens (strain SBW25): glnD (C3K5E4)
- Pseudomonas paraeruginosa (strain DSM 24068 / PA7) (Pseudomonas aeruginosa (strain PA7)): glnD (A6V1D0)
- Pseudomonas putida (strain ATCC 47054 / DSM 6125 / CFBP 8728 / NCIMB 11950 / KT2440): glnD (Q88MI2)
- Pseudomonas putida (strain ATCC 700007 / DSM 6899 / JCM 31910 / BCRC 17059 / LMG 24140 / F1): glnD (A5W852)
- Pseudomonas putida (strain GB-1): glnD (B0KS97)
- Pseudomonas putida (strain W619): glnD (B1JBR2)
- Pseudomonas savastanoi pv. phaseolicola (strain 1448A / Race 6) (Pseudomonas syringae pv. phaseolicola (strain 1448A / Race 6)): glnD (Q48F57)
- Pseudomonas syringae pv. syringae (strain B728a): glnD (Q4ZWT0)
- Pseudomonas syringae pv. tomato (strain ATCC BAA-871 / DC3000): glnD (Q886P5)
- Psychrobacter arcticus (strain DSM 17307 / VKM B-2377 / 273-4): glnD (Q4FUP5)
- Psychrobacter cryohalolentis (strain ATCC BAA-1226 / DSM 17306 / VKM B-2378 / K5): glnD (Q1QDM9)
- Psychrobacter sp. (strain PRwf-1): glnD (A5WCX0)
- Ralstonia nicotianae (strain ATCC BAA-1114 / GMI1000) (Ralstonia solanacearum): glnD (Q8XZJ3)
- Rhizobium leguminosarum bv. viciae: glnD (Q9RAE4)
- Rhizobium meliloti (strain 1021) (Ensifer meliloti) (Sinorhizobium meliloti): glnD (P56884)
- Rhizobium tropici: glnD (Q53245)
- Rhodopseudomonas palustris (strain ATCC BAA-98 / CGA009): glnD (P62223)
- Rhodospirillum rubrum (strain ATCC 11170 / ATH 1.1.1 / DSM 467 / LMG 4362 / NCIMB 8255 / S1): glnD (Q2RNG2)
- Ruegeria pomeroyi (strain ATCC 700808 / DSM 15171 / DSS-3) (Silicibacter pomeroyi): glnD (Q5LWE5)
- Salmonella agona (strain SL483): glnD (B5F8S8)
- Salmonella arizonae (strain ATCC BAA-731 / CDC346-86 / RSK2980): glnD (A9MPJ5)
- Salmonella choleraesuis (strain SC-B67): glnD (Q57T41)
- Salmonella dublin (strain CT_02021853): glnD (B5FJ14)
- Salmonella enteritidis PT4 (strain P125109): glnD (B5R3H9)
- Salmonella gallinarum (strain 287/91 / NCTC 13346): glnD (B5RHF2)
- Salmonella heidelberg (strain SL476): glnD (B4TK42)
- Salmonella newport (strain SL254): glnD (B4SUZ6)
- Salmonella paratyphi A (strain AKU_12601): glnD (B5BL94)
- Salmonella paratyphi A (strain ATCC 9150 / SARB42): glnD (Q5PD56)
- Salmonella schwarzengrund (strain CVM19633): glnD (B4TXR9)
- Salmonella typhi: glnD (Q8Z9A7)
- Salmonella typhimurium (strain LT2 / SGSC1412 / ATCC 700720): glnD (P23679)
- Serratia proteamaculans (strain 568): glnD (A8GIE8)
- Shewanella oneidensis (strain ATCC 700550 / JCM 31522 / CIP 106686 / LMG 19005 / NCIMB 14063 / MR-1): glnD (Q8EGH8)
- Shigella boydii serotype 18 (strain CDC 3083-94 / BS512): glnD (B2U309)
- Shigella boydii serotype 4 (strain Sb227): glnD (Q325X3)
- Shigella dysenteriae serotype 1 (strain Sd197): glnD (Q32JU2)
- Shigella flexneri: glnD (Q83MD4)
- Shigella flexneri serotype 5b (strain 8401): glnD (Q0T842)
- Shigella sonnei (strain Ss046): glnD (Q3Z5J1)
- Sinorhizobium medicae (strain WSM419) (Ensifer medicae): glnD (A6U5G1)
- Sodalis glossinidius (strain morsitans): glnD (Q2NRK5)
- Streptomyces coelicolor (strain ATCC BAA-471 / A3(2) / M145): glnD (O69873)
- Stutzerimonas stutzeri (strain A1501) (Pseudomonas stutzeri): glnD (A4VJR9)
- Thiobacillus denitrificans (strain ATCC 25259 / T1): glnD (Q3SKP1)
- Vibrio atlanticus (strain LGP32) (Vibrio splendidus (strain Mel32)): glnD (B7VIS0)
- Vibrio campbellii (strain ATCC BAA-1116): glnD (A7N1X9)
- Vibrio cholerae serotype O1 (strain ATCC 39315 / El Tor Inaba N16961): glnD (Q9KPV0)
- Vibrio parahaemolyticus serotype O3:K6 (strain RIMD 2210633): glnD (Q87MD6)
- Vibrio vulnificus (strain CMCP6): glnD (Q8DBG3)
- Vibrio vulnificus (strain YJ016): glnD (Q7MIF8)
- Xanthomonas campestris pv. campestris (strain 8004): glnD (Q4USS0)
- Xanthomonas campestris pv. campestris (strain ATCC 33913 / DSM 3586 / NCPPB 528 / LMG 568 / P 25): glnD (Q8PAU4)
- Xanthomonas campestris pv. campestris (strain B100): glnD (B0RW57)
- Xanthomonas citri pv. citri (strain 306): glnD (Q8PMJ8)
- Xanthomonas euvesicatoria pv. vesicatoria (strain 85-10) (Xanthomonas campestris pv. vesicatoria): glnD (Q3BVJ6)
- Xanthomonas oryzae pv. oryzae (strain KACC10331 / KXO85): glnD (Q5H1D3)
- Xanthomonas oryzae pv. oryzae (strain MAFF 311018): glnD (Q2P497)
- Yersinia enterocolitica serotype O:8 / biotype 1B (strain NCTC 13174 / 8081): glnD (A1JP85)
- Yersinia pestis: glnD (Q8ZH68)
- Yersinia pestis (strain Pestoides F): glnD (A4TL94)
- Yersinia pestis bv. Antiqua (strain Angola): glnD (A9R397)
- Yersinia pestis bv. Antiqua (strain Antiqua): glnD (Q1CAN8)
- Yersinia pestis bv. Antiqua (strain Nepal516): glnD (Q1CFE4)
- Yersinia pseudotuberculosis serotype I (strain IP32953): glnD (Q667I7)
- Yersinia pseudotuberculosis serotype O:1b (strain IP 31758): glnD (A7FFG7)
- Zymomonas mobilis subsp. mobilis (strain ATCC 31821 / ZM4 / CP4): glnD (Q5NPH0)
